Stk4 (MGI:MGI:1929004)
GO-CAM causal activity model. Organism: Mus musculus.

Annotated activities:
- Stk4 acts causally upstream of or within positive regulation of apoptotic process (occurs in liver) [genetic interaction: PMID 20080598]
- Stk4 acts causally upstream of or within endocardium development (results in development of heart) [genetic interaction: PMID 19786569]
- Stk4 acts causally upstream of or within primitive hemopoiesis (occurs in extraembryonic component) [genetic interaction: PMID 19786569]
- Stk4 acts causally upstream of or within negative regulation of organ growth [genetic interaction: PMID 20080598]
- Stk4 acts causally upstream of or within positive regulation of protein phosphorylation [sequence orthology: PMID 19962960]
- Stk4 acts causally upstream of or within neural tube formation (results in formation of anatomical entity neural tube) [genetic interaction: PMID 19786569]
- Stk4 acts causally upstream of or within protein autophosphorylation [sequence orthology: PMID 11805089]
- Stk4 acts causally upstream of or within branching involved in blood vessel morphogenesis (occurs in extraembryonic vascular system) [genetic interaction: PMID 19786569]
- Stk4 acts causally upstream of or within cell morphogenesis [sequence orthology: PMID 11805089]
- Stk4 acts causally upstream of or within negative regulation of cell population proliferation [genetic interaction: PMID 19786569, PMID 20080598]
- Stk4 acts causally upstream of or within regulation of cell differentiation involved in embryonic placenta development [genetic interaction: PMID 24595170]
- Stk4 acts causally upstream of or within positive regulation of fat cell differentiation [genetic interaction: PMID 22292086]
- Stk4 acts causally upstream of or within branching involved in blood vessel morphogenesis (occurs in cardiovascular system) [genetic interaction: PMID 19786569]
- Stk4 acts causally upstream of or within negative regulation of canonical Wnt signaling pathway [genetic interaction: PMID 20080598]
- Stk4 acts causally upstream of or within central nervous system development (results in development of central nervous system) [genetic interaction: PMID 19786569]
- Stk4 acts causally upstream of or within protein phosphorylation [sequence orthology: PMID 11805089]
- Stk4 acts causally upstream of or within hepatocyte apoptotic process [genetic interaction: PMID 20080598]
- Stk4 acts causally upstream of or within positive regulation of extrinsic apoptotic signaling pathway via death domain receptors [genetic interaction: PMID 20080598]
- Stk4 acts causally upstream of or within protein stabilization [sequence orthology: PMID 19962960]
- Stk4 acts causally upstream of or within hippo signaling (occurs in keratinocyte) [genetic interaction: PMID 18369314]
- Stk4 acts causally upstream of or within positive regulation of apoptotic process (occurs in hypertrophic cartilage zone) [genetic interaction: PMID 20080598]
- Stk4 acts causally upstream of or within positive regulation of peptidyl-serine phosphorylation [sequence orthology: PMID 19962960]
- Stk4 acts causally upstream of or within keratinocyte differentiation (results in acquisition of features of keratinocyte) [genetic interaction: PMID 18369314]
- Stk4 acts causally upstream of or within cell differentiation involved in embryonic placenta development (occurs in extraembryonic component) [genetic interaction: PMID 19786569]
- Stk4 acts causally upstream of or within positive regulation of hippo signaling [sequence orthology: GO_REF:0000008]
- Stk4 has protein homodimerization activity [sequence orthology: PMID 11805089]
- Stk4 has protein kinase activity [sequence orthology: PMID 19962960]
- Stk4 has protein serine/threonine kinase activity [sequence orthology: PMID 11805089]
Other statements:
- Stk4 (located in cytoplasm (part of keratinocyte)) [direct assay: PMID 18369314]
- Stk4 (located in cytoplasm) [direct assay: PMID 12384512]
- Stk4 (located in nucleus (part of keratinocyte)) [direct assay: PMID 18369314]
- Stk4 (located in nucleus) [direct assay: PMID 12384512]
- Stk4 (part of protein-containing complex) [sequence orthology: PMID 19962960]